FATTY ACID OXIDATION in Cricetulus griseus (part 1 of 2)
Subsystem of iCHOv1, a genome-scale metabolic model of Cricetulus griseus. It holds 378 reactions and 58 genes.

- 3-Oxododecanoyl-CoA + CoA -> Acetyl-CoA + Decanoyl-CoA (n-C10:0CoA) in the peroxisome/glyoxysome. Acetyl CoA C acyltransferase  decanoyl CoA   peroxisomal (EC 2.3.1.9), encoded by LOC100754813 or LOC100753943.
- Acetyl-CoA + L-Carnitine <-> O Acetylcarnitine + CoA in the peroxisome/glyoxysome. Carnitine O acetyltransferase  reverse direction  peroxisomal (EC 2.3.1.7), encoded by Crat.
- CoA + Decanoyl-CoA (n-C10:0CoA) + H2O + NAD+ + O2 -> Acetyl-CoA + Hydrogen peroxide + H+ + NADH + Octanoyl-CoA (n-C8:0CoA) in the peroxisome/glyoxysome. Beta oxidation of long chain fatty acid, encoded by Acox1 and (Hsd17b4 or Ehhadh) and (Scp2 or LOC100753943 or LOC100754813).
- L-Carnitine + Octanoyl-CoA (n-C8:0CoA) -> Octanoyl carnitine + CoA in the peroxisome/glyoxysome. Octanoyl-CoA:L-carnitine O-octanoyltransferase EC:2.3.1.137, no gene assigned.
- Decanoyl-CoA (n-C10:0CoA) + O2 -> Trans-Dec-2-enoyl-CoA + Hydrogen peroxide in the peroxisome/glyoxysome. Acyl CoA oxidase  decanoyl CoA   peroxisomal, no gene assigned.
- Trans-Dec-2-enoyl-CoA + H2O -> (S)-3-Hydroxydecanoyl-CoA in the peroxisome/glyoxysome. 3 hydroxyacyl CoA dehydratase  3 hydroxydecanoyl CoA   peroxisomal (EC 4.2.1.17, 4.2.1.74), no gene assigned.
- (S)-3-Hydroxydecanoyl-CoA + NAD+ -> 3-Oxodecanoyl-CoA + H+ + NADH in the peroxisome/glyoxysome. 3 hydroxyacyl CoA dehydrogenase  3 oxodecanoyl CoA   peroxisomal (EC 1.1.1.35, 1.1.1.211), no gene assigned.
- 3-Oxodecanoyl-CoA + CoA -> Acetyl-CoA + Octanoyl-CoA (n-C8:0CoA) in the peroxisome/glyoxysome. Acetyl CoA C acetyltransferase  octanoyl CoA   peroxisomal (EC 2.3.1.9, 2.3.1.16), encoded by LOC100754813 or LOC100753943.
- 3-Oxotetradecanoyl-CoA + CoA -> Acetyl-CoA + Dodecanoyl-CoA (n-C12:0CoA) in the peroxisome/glyoxysome. Acetyl CoA C acetyltransferase  dodecanoyl   peroxisomal (EC 2.3.1.9, 2.3.1.16), encoded by LOC100754813 or LOC100753943.
- CoA + Dodecanoyl-CoA (n-C12:0CoA) + H2O + NAD+ + O2 -> Acetyl-CoA + Decanoyl-CoA (n-C10:0CoA) + Hydrogen peroxide + H+ + NADH in the peroxisome/glyoxysome. Beta oxidation of long chain fatty acid, encoded by Acox1 and (Hsd17b4 or Ehhadh) and (Scp2 or LOC100753943 or LOC100754813).
- 3-Oxohexadecanoyl-CoA + CoA -> Acetyl-CoA + Tetradecanoyl-CoA (n-C14:0CoA) in the peroxisome/glyoxysome. Acetyl CoA acyltransferase  tetradecanoyl CoA   peroxisomal (EC 2.3.1.9, 2.3.1.16, 2.3.1.155), encoded by LOC100754813 or LOC100753943.
- CoA + H2O + NAD+ + O2 + Tetradecanoyl-CoA (n-C14:0CoA) -> Acetyl-CoA + Dodecanoyl-CoA (n-C12:0CoA) + Hydrogen peroxide + H+ + NADH in the peroxisome/glyoxysome. Beta oxidation of long chain fatty acid, encoded by Acox1 and (Hsd17b4 or Ehhadh) and (Scp2 or LOC100753943 or LOC100754813).
- 3-Oxooctadecanoyl-CoA + CoA -> Acetyl-CoA + Palmitoyl-CoA (n-C16:0CoA) in the peroxisome/glyoxysome. Acetyl CoA acyltransferase  hexadecanoyl CoA   peroxisomal, encoded by LOC100754813 or LOC100753943.
- O2 + Palmitoyl-CoA (n-C16:0CoA) -> Hydrogen peroxide + Trans-Hexadec-2-enoyl-CoA in the peroxisome/glyoxysome. Acyl CoA oxidase  hexadecanoyl CoA   peroxisomal, encoded by Acox1.
- CoA + H2O + NAD+ + O2 + Palmitoyl-CoA (n-C16:0CoA) -> Acetyl-CoA + Hydrogen peroxide + H+ + NADH + Tetradecanoyl-CoA (n-C14:0CoA) in the peroxisome/glyoxysome. Beta oxidation of long chain fatty acid, encoded by Acox1 and (Hsd17b4 or Ehhadh) and (Scp2 or LOC100753943 or LOC100754813).
- H2O + Palmitoyl-CoA (n-C16:0CoA) -> CoA + H+ + Hexadecanoate (n-C16:0) in the peroxisome/glyoxysome. Peroxisomal acyl CoA thioesterase (EC 3.1.2.22, 3.1.2.2), encoded by LOC100761464 or LOC100773433.
- L-Carnitine + Palmitoyl-CoA (n-C16:0CoA) <-> CoA + L-Palmitoylcarnitine in the peroxisome/glyoxysome. Palmitoyl-CoA:L-carnitine O-palmitoyltransferase Fatty acid metabolism EC:2.3.1.21, no gene assigned.
- 3 Oxohexacosyl CoA + CoA -> Acetyl-CoA + Lignocericyl coenzyme A in the peroxisome/glyoxysome. Acetyl-CoA acyltransferase (tetracosanoyl-CoA), peroxisomal, encoded by LOC100754813 or LOC100753943.
- CoA + H2O + Lignocericyl coenzyme A + NAD+ + O2 -> Acetyl-CoA + C22:0 fatty acyl-coa + Hydrogen peroxide + H+ + NADH in the peroxisome/glyoxysome. Beta oxidation of long chain fatty acid, encoded by Acox1 and (Hsd17b4 or Ehhadh) and (Scp2 or LOC100753943 or LOC100754813).
- C22:0 fatty acyl-coa + CoA + H2O + NAD+ + O2 -> Acetyl-CoA + Arachidyl coenzyme A + Hydrogen peroxide + H+ + NADH in the peroxisome/glyoxysome. Beta oxidation of long chain fatty acid, encoded by Acox1 and (Hsd17b4 or Ehhadh) and (Scp2 or LOC100753943 or LOC100754813).
- Arachidyl coenzyme A + CoA + H2O + NAD+ + O2 -> Acetyl-CoA + Hydrogen peroxide + H+ + NADH + Stearoyl-CoA (n-C18:0CoA) in the peroxisome/glyoxysome. Beta oxidation of long chain fatty acid, encoded by Acox1 and (Hsd17b4 or Ehhadh) and (Scp2 or LOC100753943 or LOC100754813).
- CoA + H2O + NAD+ + O2 + Stearoyl-CoA (n-C18:0CoA) -> Acetyl-CoA + Hydrogen peroxide + H+ + NADH + Palmitoyl-CoA (n-C16:0CoA) in the peroxisome/glyoxysome. Beta oxidation of long chain fatty acid, encoded by Acox1 and (Hsd17b4 or Ehhadh) and (Scp2 or LOC100753943 or LOC100754813).
- H2O + NAD+ + Pristanal c -> 2 H+ + NADH + Pristanic acid in the cytosol. Aldehyde dehydrogenase (pristanal, NAD), encoded by LOC100757658.
- ATP + CoA + Pristanic acid -> AMP + Diphosphate + Pristanoyl-CoA; 2,6,10,14-tetramethylpentadecanoyl-CoA in the cytosol. Fatty-acid--CoA ligase, encoded by Slc27a2.
- C8:1fatty acyl-carnitine, derived from C18:4 [peroxisome/glyoxysome] -> C8:1fatty acyl-carnitine, derived from C18:4 [cytosol]. Beta oxidation of fatty acid, no gene assigned.
- C8:1fatty acyl-carnitine, derived from C18:4 [cytosol] -> C8:1fatty acyl-carnitine, derived from C18:4 [mitochondria]. Beta oxidation of fatty acid, encoded by Slc25a20.
- Acetyl-CoA + L-Carnitine <-> O Acetylcarnitine + CoA in the endoplasmic reticulum. Carnitine O-acetyltransferase, endolasmic reticulum (EC 2.3.1.7), encoded by Crat.
- O Acetylcarnitine + CoA -> Acetyl-CoA + L-Carnitine in the mitochondria. Carnitine O aceyltransferase  mitochondrial (EC 2.3.1.7), encoded by Crat.
- Acetyl-CoA + ATP + Bicarbonate -> ADP + H+ + Malonyl CoA + Phosphate in the mitochondria. Acetyl Coa carboxylase  mitochondrial (EC 6.4.1.2), encoded by Acacb.
- H+ + Malonyl CoA -> Acetyl-CoA + CO2 in the mitochondria. Malonyl-CoA Decarboxylase, mitochondrial (EC 4.1.1.9), encoded by Mlycd.
- Acyl carrier protein + Malonyl CoA <-> CoA + Malonyl-[acyl-carrier protein] in the mitochondria. Malonyl CoA ACP transacylase  mitochondrial (EC 2.3.1.85, 2.3.1.86, 2.3.1.0, 2.3.1.39, 2.3.1.-), encoded by Mcat.
- L-Carnitine [mitochondria] + Propanoyl-CoA [cytosol] -> L-Carnitine [cytosol] + Propanoyl-CoA [mitochondria]. Active transport, no gene assigned.
- Adrenyl coenzyme A + L-Carnitine <-> Adrenyl carnitine + CoA in the cytosol. Carnitine O-palmitoyltransferase, encoded by Cpt1c or Cpt1b or Cpt1a.
- Adrenyl carnitine [cytosol] -> Adrenyl carnitine [mitochondria]. Transport into the mitochondria (carnitine), encoded by Slc25a20.
- Adrenyl carnitine + CoA -> Adrenyl coenzyme A + L-Carnitine in the mitochondria. Carnitine transferase, encoded by Cpt2.
- Adrenyl coenzyme A + CoA + FAD + H2O + NAD+ -> Acetyl-CoA + C20:4-CoA + FADH2 + H+ + NADH in the mitochondria. Beta oxidation of long chain fatty acid, encoded by (Acadl or Acadvl or Acad9 or Acad11) and Hadha and Hadhb.
- C20:4-CoA + CoA + FAD + H2O + NAD+ -> Acetyl-CoA + C18:4 fatty acyl-coa + FADH2 + H+ + NADH in the mitochondria. Beta oxidation of long chain fatty acid, encoded by (Acadl or Acadvl or Acad9 or Acad11) and Hadha and Hadhb.
- C18:4 fatty acyl-coa + CoA + H2O + NAD+ -> Acetyl-CoA + C16:3 fatty acyl-coa, derived from C18:3 + H+ + NADH in the mitochondria. Beta oxidation of long chain fatty acid, encoded by (Eci1 or LOC100773350 or Eci2) and Hadha and Hadhb.
- C16:3 fatty acyl-coa, derived from C18:3 + CoA + FAD + H2O + NAD+ + NADPH -> Acetyl-CoA + C14:2 fatty acyl-coa, derived from C18:3 + FADH2 + NADH + NADP+ in the mitochondria. Beta oxidation of long chain fatty acid, encoded by (Acadm or Acadl or Acadvl or Acad9) and Hadha and Hadhb and Decr1 and (Eci1 or LOC100773350 or Eci2).
- C14:2 fatty acyl-coa, derived from C18:3 + CoA + FAD + H2O + NAD+ -> Acetyl-CoA + C12:2 fatty acyl-coa, derived from C18:3 + FADH2 + H+ + NADH in the mitochondria. Beta oxidation of long chain fatty acid, encoded by (Acadm or Acadl or Acadvl or Acad9) and Hadha and Hadhb.
- C12:2 fatty acyl-coa, derived from C18:3 + CoA + H2O + NAD+ -> Acetyl-CoA + C10:1 fatty acyl-coa + H+ + NADH in the mitochondria. Beta oxidation of long chain fatty acid, encoded by (Eci1 or LOC100773350 or Eci2) and Hadha and Hadhb.
- C10:1 fatty acyl-coa + CoA + FAD + H2O + NAD+ + NADPH -> Acetyl-CoA + FADH2 + NADH + NADP+ + Octanoyl-CoA (n-C8:0CoA) in the mitochondria. Beta oxidation of fatty acid, encoded by (Acadm or Acadl or Acadvl) and Hadha and Hadhb and Decr1 and (Eci1 or LOC100773350 or Eci2).
- CoA + FAD + H2O + NAD+ + Octanoyl-CoA (n-C8:0CoA) -> Acetyl-CoA + C6:0 fatty acyl-coa + FADH2 + H+ + NADH in the mitochondria. Beta oxidation of med/long chain fatty acid, encoded by (Acadm or Acadl) and Hadha and Hadhb.
- C6:0 fatty acyl-coa + CoA + FAD + H2O + NAD+ -> Acetyl-CoA + Butanoyl-CoA + FADH2 + H+ + NADH in the mitochondria. Beta oxidation of med/long chain fatty acid, encoded by (Acads or Acadm or Acadsb or Acadl) and Hadha and Hadhb.
- Butanoyl-CoA + CoA + FAD + H2O + NAD+ -> 2 Acetyl-CoA + FADH2 + H+ + NADH in the mitochondria. Beta oxidation of med/long chain fatty acid, encoded by (Acads or Acadm or Acadsb) and Hadha and Hadhb.
- Butanoyl-CoA [mitochondria] + L-Carnitine [cytosol] -> Butanoyl-CoA [cytosol] + L-Carnitine [mitochondria]. Facilitated diffusion, no gene assigned.
- Arachidyl coenzyme A + L-Carnitine <-> Arachidyl carnitine + CoA in the cytosol. Carnitine transferase, encoded by Cpt1c or Cpt1b or Cpt1a.
- Arachidyl carnitine [cytosol] -> Arachidyl carnitine [mitochondria]. Transport into the mitochondria (carnitine), encoded by Slc25a20.
- Arachidyl carnitine + CoA -> Arachidyl coenzyme A + L-Carnitine in the mitochondria. Carnitine transferase, encoded by Cpt2.
- Arachidyl coenzyme A + CoA + FAD + H2O + NAD+ -> Acetyl-CoA + FADH2 + H+ + NADH + Stearoyl-CoA (n-C18:0CoA) in the mitochondria. Beta oxidation of long chain fatty acid, encoded by (Acadl or Acadvl or Acad9 or Acad11) and Hadha and Hadhb.
- CoA + FAD + H2O + NAD+ + Stearoyl-CoA (n-C18:0CoA) -> Acetyl-CoA + FADH2 + H+ + NADH + Palmitoyl-CoA (n-C16:0CoA) in the mitochondria. Beta oxidation of long chain fatty acid, encoded by (Acadm or Acadl or Acadvl or Acad9) and Hadha and Hadhb.
- CoA + FAD + H2O + NAD+ + Palmitoyl-CoA (n-C16:0CoA) -> Acetyl-CoA + FADH2 + H+ + NADH + Tetradecanoyl-CoA (n-C14:0CoA) in the mitochondria. Beta oxidation of long chain fatty acid, encoded by (Acadm or Acadl or Acadvl or Acad9) and Hadha and Hadhb.
- CoA + FAD + H2O + NAD+ + Tetradecanoyl-CoA (n-C14:0CoA) -> Acetyl-CoA + Dodecanoyl-CoA (n-C12:0CoA) + FADH2 + H+ + NADH in the mitochondria. Beta oxidation of long chain fatty acid, encoded by (Acadm or Acadl or Acadvl or Acad9) and Hadha and Hadhb.
- CoA + Dodecanoyl-CoA (n-C12:0CoA) + FAD + H2O + NAD+ -> Acetyl-CoA + Decanoyl-CoA (n-C10:0CoA) + FADH2 + H+ + NADH in the mitochondria. Beta oxidation of long chain fatty acid, encoded by (Acadm or Acadl or Acadvl) and Hadha and Hadhb.
- CoA + Decanoyl-CoA (n-C10:0CoA) + FAD + H2O + NAD+ -> Acetyl-CoA + FADH2 + H+ + NADH + Octanoyl-CoA (n-C8:0CoA) in the mitochondria. Beta oxidation of long chain fatty acid, encoded by (Acadm or Acadl or Acadvl) and Hadha and Hadhb.
- Trans-Dodec-2-enoyl-CoA + H+ + NADPH <-> Dodecanoyl-CoA (n-C12:0CoA) + NADP+ in the mitochondria. Trans-2-enoyl-CoA reductase (NADPH) (C12:0) (EC 1.3.1.38, 1.3.1.8), no gene assigned.
- NADP+ + Tetradecanoyl-CoA (n-C14:0CoA) <-> H+ + NADPH + Tetradecenoyl-CoA;(2E)-Tetradecenoyl-CoA in the mitochondria. Trans-Tetradec-2-enoyl-CoA reductase Fatty acid elongation in mitochondria EC:1.3.1.38, no gene assigned.
- H2O + Tetradecenoyl-CoA;(2E)-Tetradecenoyl-CoA -> (S)-3-Hydroxytetradecanoyl-CoA in the mitochondria. (S)-3-Hydroxytetradecanoyl-CoA hydro-lyase Fatty acid elongation in mitochondria / Fatty acid metabolism EC:4.2.1.17, no gene assigned.
- L-Carnitine + Palmitoyl-CoA (n-C16:0CoA) <-> CoA + L-Palmitoylcarnitine in the cytosol. Carnitine O-palmitoyltransferase (EC 2.3.1.21), encoded by Cpt1b or Cpt1a or Cpt1c.
- L-Palmitoylcarnitine [cytosol] -> L-Palmitoylcarnitine [mitochondria]. C160 transport into the mitochondria, encoded by Slc25a20.
- CoA + L-Palmitoylcarnitine -> L-Carnitine + Palmitoyl-CoA (n-C16:0CoA) in the mitochondria. C160 transport into the mitochondria (EC 2.3.1.21), encoded by Cpt2.
- L-Carnitine + Hexadecenoyl-CoA (n-C16:1CoA) <-> CoA + Hexadecenoyl carnitine in the cytosol. Carnitine O-palmitoyltransferase, encoded by Cpt1b or Cpt1a or Cpt1c.
- Hexadecenoyl carnitine [cytosol] -> Hexadecenoyl carnitine [mitochondria]. C161 transport into the mitochondria, encoded by Slc25a20.
- CoA + Hexadecenoyl carnitine -> L-Carnitine + Hexadecenoyl-CoA (n-C16:1CoA) in the mitochondria. C161 transport into the mitochondria, encoded by Cpt2.
- CoA + H2O + Hexadecenoyl-CoA (n-C16:1CoA) + NAD+ -> Acetyl-CoA + H+ + NADH + Tetradecanoyl-CoA (n-C14:0CoA) in the mitochondria. Beta oxidation fatty acid, encoded by Hadha and Hadhb.
- L-Carnitine + Trans-Hexadec-2-enoyl-CoA <-> CoA + Trans-Hexadec-2-enoyl carnitine in the cytosol. Carnitine O-palmitoyltransferase, encoded by Cpt1b or Cpt1a or Cpt1c.
- Trans-Hexadec-2-enoyl carnitine [cytosol] -> Trans-Hexadec-2-enoyl carnitine [mitochondria]. C161 transport into the mitochondria, encoded by Slc25a20.
- CoA + Trans-Hexadec-2-enoyl carnitine -> L-Carnitine + Trans-Hexadec-2-enoyl-CoA in the mitochondria. C161 transport into the mitochondria, encoded by Cpt2.
- CoA + H2O + Trans-Hexadec-2-enoyl-CoA + NAD+ -> Acetyl-CoA + H+ + NADH + Tetradecanoyl-CoA (n-C14:0CoA) in the mitochondria. Beta oxidation fatty acid, encoded by Hadha and Hadhb.
- L-Carnitine + Stearoyl-CoA (n-C18:0CoA) <-> CoA + Stearoylcarnitine in the cytosol. Carnitine O-stearoyl transferase, encoded by Cpt1c or Cpt1a or Cpt1b.
- Stearoylcarnitine [cytosol] -> Stearoylcarnitine [mitochondria]. C180 transport into the mitochondria, encoded by Slc25a20.
- CoA + Stearoylcarnitine -> L-Carnitine + Stearoyl-CoA (n-C18:0CoA) in the mitochondria. Carnitine O-stearoyl transferase, encoded by Cpt2.
- L-Carnitine + Octadecenoyl-CoA (n-C18:1CoA) <-> CoA + Octadecenoyl carnitine in the cytosol. Carnitine octadecenoyl transferase, encoded by Cpt1c or Cpt1b or Cpt1a.
- Octadecenoyl carnitine [cytosol] -> Octadecenoyl carnitine [mitochondria]. C181 transport into the mitochondria, encoded by Slc25a20.
- CoA + Octadecenoyl carnitine -> L-Carnitine + Octadecenoyl-CoA (n-C18:1CoA) in the mitochondria. Carnitine octadecenoyl transferase, encoded by Cpt2.
- CoA + FAD + H2O + NAD+ + Octadecenoyl-CoA (n-C18:1CoA) -> Acetyl-CoA + C16:1 fatty acyl-coa, derived from C18:1 + FADH2 + H+ + NADH in the mitochondria. Beta oxidation fatty acid, encoded by (Acadm or Acadl or Acadvl or Acad9) and Hadha and Hadhb.
- C16:1 fatty acyl-coa, derived from C18:1 + CoA + FAD + H2O + NAD+ -> Acetyl-CoA + C14:1 fatty acyl-coa, derived from C18:1 + FADH2 + H+ + NADH in the mitochondria. Beta oxidation fatty acid, encoded by (Acadm or Acadl or Acadvl or Acad9) and Hadha and Hadhb.
- C14:1 fatty acyl-coa, derived from C18:1 + CoA + FAD + H2O + NAD+ -> Acetyl-CoA + C12:1 fatty acyl-coa, derived from C18:1 + FADH2 + H+ + NADH in the mitochondria. Beta oxidation fatty acid, encoded by (Acadm or Acadl or Acadvl or Acad9) and Hadha and Hadhb.
- C12:1 fatty acyl-coa, derived from C18:1 + CoA + H2O + NAD+ -> Acetyl-CoA + Decanoyl-CoA (n-C10:0CoA) + H+ + NADH in the mitochondria. Beta oxidation fatty acid, encoded by (Eci1 or LOC100773350 or Eci2) and Hadha and Hadhb.
- C20:4-CoA + L-Carnitine <-> C20:4 carnitine + CoA in the cytosol. Carnitine C20:4 transferase, encoded by Cpt1c or Cpt1b or Cpt1a.
- C20:4 carnitine [cytosol] -> C20:4 carnitine [mitochondria]. Arachidonic acid transport into the mitochondria, encoded by Slc25a20.
- C20:4 carnitine + CoA -> C20:4-CoA + L-Carnitine in the mitochondria. Arachidonic acid transport into the mitochondria, encoded by Cpt2.
- Cervonyl coenzyme A + L-Carnitine <-> Cervonyl carnitine + CoA in the cytosol. Carnitine C22:6 transferase, encoded by Cpt1a or Cpt1b or Cpt1c.
- Cervonyl carnitine [cytosol] -> Cervonyl carnitine [mitochondria]. C226 transport into the mitochondria, encoded by Slc25a20.
- Cervonyl carnitine + CoA -> Cervonyl coenzyme A + L-Carnitine in the mitochondria. C226 transport into the mitochondria, encoded by Cpt2.
- Cervonyl coenzyme A + CoA + FAD + H2O + NAD+ + NADPH -> Acetyl-CoA + FADH2 + NADH + NADP+ + Timnodonyl coenzyme A in the mitochondria. Beta oxidation of long chain fatty acid, encoded by (Acadl or Acadvl or Acad9 or Acad11) and Hadha and Hadhb and Decr1 and (Eci1 or LOC100773350 or Eci2).
- CoA + FAD + H2O + NAD+ + Timnodonyl coenzyme A -> Acetyl-CoA + C18:5 fatty acyl-coa, derived from C20:5 + FADH2 + H+ + NADH in the mitochondria. Beta oxidation of fatty acid, encoded by (Acadl or Acadvl or Acad9 or Acad11) and Hadha and Hadhb.
- C18:5 fatty acyl-coa, derived from C20:5 + CoA + H2O + NAD+ -> Acetyl-CoA + C16:4 fatty acyl-coa, derived from C18:4 + H+ + NADH in the mitochondria. Beta oxidation of fatty acid, encoded by (Eci1 or LOC100773350 or Eci2) and Hadha and Hadhb.
- C16:4 fatty acyl-coa, derived from C18:4 + CoA + FAD + H2O + NAD+ + NADPH -> Acetyl-CoA + C14:3 fatty acyl-coa, derived from C18:3 + FADH2 + NADH + NADP+ in the mitochondria. Beta oxidation of fatty acid, encoded by (Acadm or Acadl or Acadvl or Acad9) and Hadha and Hadhb and Decr1 and (Eci1 or LOC100773350 or Eci2).
- C14:3 fatty acyl-coa, derived from C18:3 + CoA + FAD + H2O + NAD+ -> Acetyl-CoA + C12:3 fatty acyl-coa, derived from C18:3 + FADH2 + H+ + NADH in the mitochondria. Beta oxidation of fatty acid, encoded by (Acadm or Acadl or Acadvl or Acad9) and Hadha and Hadhb.
- C12:3 fatty acyl-coa, derived from C18:3 + CoA + H2O + NAD+ -> Acetyl-CoA + C10:2 fatty acyl-coa, derived from C18:3 + H+ + NADH in the mitochondria. Beta oxidation of fatty acid, encoded by (Eci1 or LOC100773350 or Eci2) and Hadha and Hadhb.
- C10:2 fatty acyl-coa, derived from C18:3 + CoA + FAD + H2O + NAD+ + NADPH -> Acetyl-CoA + C8:1 fatty acyl-coa, derived from C18:3 + FADH2 + NADH + NADP+ in the mitochondria. Beta oxidation of fatty acid, encoded by (Acadm or Acadl or Acadvl) and Hadha and Hadhb and Decr1 and (Eci1 or LOC100773350 or Eci2).
- C8:1 fatty acyl-coa, derived from C18:3 + CoA + FAD + H2O + NAD+ -> Acetyl-CoA + C6:1 fatty acyl-coa, derived from C18:3 + FADH2 + H+ + NADH in the mitochondria. Beta oxidation of fatty acid, encoded by (Acadm or Acadl) and Hadha and Hadhb.
- C6:1 fatty acyl-coa, derived from C18:3 + CoA + H2O + NAD+ -> Acetyl-CoA + Butanoyl-CoA + H+ + NADH in the mitochondria. Beta oxidation of fatty acid, encoded by (Eci1 or LOC100773350 or Eci2) and Hadha and Hadhb.
- Clupanodonyl CoA + L-Carnitine <-> Clupanodonyl carnitine + CoA in the cytosol. Carnitine O-palmitoyltransferase, encoded by Cpt1c or Cpt1b or Cpt1a.
- Clupanodonyl carnitine [cytosol] -> Clupanodonyl carnitine [mitochondria]. Transport into the mitochondria (carnitine), encoded by Slc25a20.
- Clupanodonyl carnitine + CoA -> Clupanodonyl CoA + L-Carnitine in the mitochondria. Carnitine transferase, encoded by Cpt2.
- L-Carnitine + Docosa-4,7,10,13,16-pentaenoyl coenzyme A <-> CoA + Docosa-4,7,10,13,16-pentaenoyl carnitine in the cytosol. Carnitine O-palmitoyltransferase, encoded by Cpt1c or Cpt1b or Cpt1a.
- Docosa-4,7,10,13,16-pentaenoyl carnitine [cytosol] -> Docosa-4,7,10,13,16-pentaenoyl carnitine [mitochondria]. Transport into the mitochondria (carnitine), encoded by Slc25a20.
- CoA + Docosa-4,7,10,13,16-pentaenoyl carnitine -> L-Carnitine + Docosa-4,7,10,13,16-pentaenoyl coenzyme A in the mitochondria. Carnitine transferase, encoded by Cpt2.
- CoA + Docosa-4,7,10,13,16-pentaenoyl coenzyme A + FAD + H2O + NAD+ + NADPH -> Acetyl-CoA + C20:4-CoA + FADH2 + NADH + NADP+ in the mitochondria. Beta oxidation of long chain fatty acid, encoded by (Acadl or Acadvl or Acad9 or Acad11) and Hadha and Hadhb and Decr1 and (Eci1 or LOC100773350 or Eci2).
- L-Carnitine + Dihomo-gamma-linolenyl coenzyme A <-> CoA + Dihomo-gamma-linolenyl carnitine in the cytosol. Carnitine O-palmitoyltransferase, encoded by Cpt1c or Cpt1b or Cpt1a.
- Dihomo-gamma-linolenyl carnitine [cytosol] -> Dihomo-gamma-linolenyl carnitine [mitochondria]. Transport into the mitochondria (carnitine), encoded by Slc25a20.
- CoA + Dihomo-gamma-linolenyl carnitine -> L-Carnitine + Dihomo-gamma-linolenyl coenzyme A in the mitochondria. Carnitine transferase, encoded by Cpt2.
- CoA + Dihomo-gamma-linolenyl coenzyme A + FAD + H2O + NAD+ -> Acetyl-CoA + FADH2 + H+ + Gamma-linolenoyl-CoA + NADH in the mitochondria. Beta oxidation of fatty acid, encoded by (Acadl or Acadvl or Acad9 or Acad11) and Hadha and Hadhb.
- CoA + FAD + H2O + Gamma-linolenoyl-CoA + NAD+ -> Acetyl-CoA + C16:3 fatty acyl-coa, derived from C18:3 + FADH2 + H+ + NADH in the mitochondria. Beta oxidation of long chain fatty acid, encoded by (Acadm or Acadl or Acadvl or Acad9) and Hadha and Hadhb.
- L-Carnitine + 2,6 dimethylheptanoyl-CoA <-> CoA + 2,6 dimethylheptanoyl carnitine in the cytosol. Carnitine fatty-acyl transferase, no gene assigned.
- 2,6 dimethylheptanoyl carnitine [cytosol] -> 2,6 dimethylheptanoyl carnitine [mitochondria]. 2,6 dimethylheptanoyl crn transport, encoded by Slc25a20.
- CoA + 2,6 dimethylheptanoyl carnitine -> L-Carnitine + 2,6 dimethylheptanoyl-CoA in the mitochondria. 2,6 dimethylheptanoly CoA carnitine transferase, no gene assigned.
- L-Carnitine + 4,8 dimethylnonanoyl-CoA <-> CoA + 4,8 dimethylnonanoyl carnitine in the cytosol. DMNONCOACRNCPT1, no gene assigned.
- 4,8 dimethylnonanoyl carnitine [cytosol] -> 4,8 dimethylnonanoyl carnitine [mitochondria]. 4,8 dimethylnonanoyl crn transport, encoded by Slc25a20.
- CoA + 4,8 dimethylnonanoyl carnitine -> L-Carnitine + 4,8 dimethylnonanoyl-CoA in the mitochondria. DMNONCRNCPT2, no gene assigned.
- CoA + 4,8 dimethylnonanoyl-CoA + FAD + H2O + NAD+ -> Acetyl-CoA + 2,6 dimethylheptanoyl-CoA + FADH2 + H+ + NADH in the mitochondria. Beta oxidation of long chain fatty acid, encoded by (Acadm or Acadl or Acadvl) and Hadha and Hadhb.
- L-Carnitine + Eicosatetranoyl coenzyme A <-> CoA + Eicosatetranoyl carnitine in the cytosol. Carnitine O-palmitoyltransferase, encoded by Cpt1c or Cpt1b or Cpt1a.
- Eicosatetranoyl carnitine [cytosol] -> Eicosatetranoyl carnitine [mitochondria]. Transport into the mitochondria (carnitine), encoded by Slc25a20.
- CoA + Eicosatetranoyl carnitine -> L-Carnitine + Eicosatetranoyl coenzyme A in the mitochondria. Carnitine transferase, encoded by Cpt2.
- CoA + Eicosatetranoyl coenzyme A + FAD + H2O + NAD+ -> Acetyl-CoA + FADH2 + H+ + NADH + Stearidonyl coenzyme A in the mitochondria. Beta oxidation  fatty acid, encoded by (Acadl or Acadvl or Acad9 or Acad11) and Hadha and Hadhb.
- CoA + FAD + H2O + NAD+ + Stearidonyl coenzyme A -> Acetyl-CoA + C16:4 fatty acyl-coa, derived from C18:4 + FADH2 + H+ + NADH in the mitochondria. Beta oxidation of fatty acid, encoded by (Acadm or Acadl or Acadvl or Acad9) and Hadha and Hadhb.
- L-Carnitine + Trans-Octadec-2-enoyl-CoA <-> CoA + Elaidic carnitine in the cytosol. Carnitine O-palmitoyltransferase, encoded by Cpt1b or Cpt1a or Cpt1c.
- Elaidic carnitine [cytosol] -> Elaidic carnitine [mitochondria]. Transport into the mitochondria (carnitine), encoded by Slc25a20.
- CoA + Elaidic carnitine -> L-Carnitine + Trans-Octadec-2-enoyl-CoA in the mitochondria. Carnitine transferase, encoded by Cpt2.
- CoA + FAD + H2O + NAD+ + Trans-Octadec-2-enoyl-CoA -> Acetyl-CoA + C16:1 fatty acyl-coa, derived from C18:1 + FADH2 + H+ + NADH in the mitochondria. Beta oxidation fatty acid, encoded by (Acadm or Acadl or Acadvl or Acad9) and Hadha and Hadhb.
- C16:1 fatty acyl-coa, derived from C18:1 + CoA + FAD + H2O + NAD+ -> Acetyl-CoA + C14:1 fatty acyl-coa, derived from C18:1 + FADH2 + H+ + NADH in the mitochondria. Beta oxidation fatty acid, encoded by (Acadm or Acadl or Acadvl or Acad9) and Hadha and Hadhb.
- C14:1 fatty acyl-coa, derived from C18:1 + CoA + FAD + H2O + NAD+ -> Acetyl-CoA + C12:1 fatty acyl-coa, derived from C18:1 + FADH2 + H+ + NADH in the mitochondria. Beta oxidation fatty acid, encoded by (Acadm or Acadl or Acadvl or Acad9) and Hadha and Hadhb.
- C12:1 fatty acyl-coa, derived from C18:1 + CoA + H2O + NAD+ -> Acetyl-CoA + Decanoyl-CoA (n-C10:0CoA) + H+ + NADH in the mitochondria. Beta oxidation fatty acid, encoded by (Eci1 or LOC100773350 or Eci2) and Hadha and Hadhb.
- L-Carnitine + Hexacosanoyl CoA n C260CoA <-> CoA + Hexacosanoyl carnitine in the cytosol. Carnitine O-palmitoyltransferase, encoded by Cpt1c or Cpt1b or Cpt1a.
- Hexacosanoyl carnitine [cytosol] -> Hexacosanoyl carnitine [mitochondria]. Transport into the mitochondria (carnitine), encoded by Slc25a20.
- CoA + Hexacosanoyl carnitine -> L-Carnitine + Hexacosanoyl CoA n C260CoA in the mitochondria. Carnitine transferase, encoded by Cpt2.
- L-Carnitine + Heptadecanoyl coa <-> CoA + Heptadecanoyl carnitine in the cytosol. Carnitine fatty-acyl transferase, encoded by Cpt1c or Cpt1b or Cpt1a.
- Heptadecanoyl carnitine [cytosol] -> Heptadecanoyl carnitine [mitochondria]. Heptadecanoate transport into the mitochondria, encoded by Slc25a20.
- CoA + Heptadecanoyl carnitine -> L-Carnitine + Heptadecanoyl coa in the mitochondria. Heptadecanoate transport into the mitochondria, encoded by Cpt2.
- CoA + FAD + H2O + Heptadecanoyl coa + NAD+ -> Acetyl-CoA + FADH2 + H+ + NADH + Pentadecanoyl Coenzyme A in the mitochondria. Beta oxidation of long chain fatty acid (odd chain), encoded by (Acadm or Acadl or Acadvl or Acad9) and Hadha and Hadhb.
- CoA + FAD + H2O + NAD+ + Pentadecanoyl Coenzyme A -> Acetyl-CoA + C13:0 fatty acyl-coa + FADH2 + H+ + NADH in the mitochondria. Beta oxidation of long chain fatty acid (odd chain), encoded by (Acadm or Acadl or Acadvl or Acad9) and Hadha and Hadhb.
- C13:0 fatty acyl-coa + CoA + FAD + H2O + NAD+ -> Acetyl-CoA + C11:0 fatty acyl-coa + FADH2 + H+ + NADH in the mitochondria. Beta oxidation of long chain fatty acid (odd chain), encoded by (Acadm or Acadl or Acadvl or Acad9) and Hadha and Hadhb.
- C11:0 fatty acyl-coa + CoA + FAD + H2O + NAD+ -> Acetyl-CoA + C9:0 fatty acyl-coa + FADH2 + H+ + NADH in the mitochondria. Beta oxidation of long chain fatty acid (odd chain), encoded by (Acadm or Acadl or Acadvl) and Hadha and Hadhb.
- C9:0 fatty acyl-coa + CoA + FAD + H2O + NAD+ -> Acetyl-CoA + C7:0 fatty acyl-coa + FADH2 + H+ + NADH in the mitochondria. Beta oxidation of long chain fatty acid (odd chain), encoded by (Acadm or Acadl or Acadvl) and Hadha and Hadhb.
- C7:0 fatty acyl-coa + CoA + FAD + H2O + NAD+ -> Acetyl-CoA + C5:0 fatty acyl-coa + FADH2 + H+ + NADH in the mitochondria. Beta oxidation of long chain fatty acid (odd chain), encoded by (Acads or Acadm or Acadsb or Acadl) and Hadha and Hadhb.
- C5:0 fatty acyl-coa + CoA + FAD + H2O + NAD+ -> Acetyl-CoA + FADH2 + H+ + NADH + Propanoyl-CoA in the mitochondria. Beta oxidation of long chain fatty acid (odd chain), encoded by (Acads or Acadm or Acadsb or Acadl) and Hadha and Hadhb.
- L-Carnitine + Lignocericyl coenzyme A <-> CoA + Lignoceryl carnitine in the cytosol. Carnitine O-palmitoyltransferase, encoded by Cpt1c or Cpt1b or Cpt1a.
- Lignoceryl carnitine [cytosol] -> Lignoceryl carnitine [mitochondria]. Transport into the mitochondria (carnitine), encoded by Slc25a20.
- CoA + Lignoceryl carnitine -> L-Carnitine + Lignocericyl coenzyme A in the mitochondria. Transport into the mitochondria (carnitine), encoded by Cpt2.
- L-Carnitine + Linoelaidyl coenzyme A <-> CoA + Linoelaidyl carnitine in the cytosol. Carnitine O-palmitoyltransferase, encoded by Cpt1b or Cpt1a or Cpt1c.
- Linoelaidyl carnitine [cytosol] -> Linoelaidyl carnitine [mitochondria]. Transport into the mitochondria (carnitine), encoded by Slc25a20.
- CoA + Linoelaidyl carnitine -> L-Carnitine + Linoelaidyl coenzyme A in the mitochondria. Carnitine transferase, encoded by Cpt2.
- CoA + FAD + H2O + Linoelaidyl coenzyme A + NAD+ -> Acetyl-CoA + C16:2 fatty acyl-coa, derived from C18:2 + FADH2 + H+ + NADH in the mitochondria. Beta oxidation of fatty acid, encoded by (Acadm or Acadl or Acadvl or Acad9) and Hadha and Hadhb.
- C16:2 fatty acyl-coa, derived from C18:2 + CoA + FAD + H2O + NAD+ -> Acetyl-CoA + C14:2 fatty acyl-coa, derived from C18:2 + FADH2 + H+ + NADH in the mitochondria. Beta oxidation of fatty acid, encoded by (Acadm or Acadl or Acadvl or Acad9) and Hadha and Hadhb.
- C14:2 fatty acyl-coa, derived from C18:2 + CoA + FAD + H2O + NAD+ -> Acetyl-CoA + C12:2 fatty acyl-coa, derived from C18:2 + FADH2 + H+ + NADH in the mitochondria. Beta oxidation of fatty acid, encoded by (Acadm or Acadl or Acadvl or Acad9) and Hadha and Hadhb.
- C12:2 fatty acyl-coa, derived from C18:2 + CoA + H2O + NAD+ -> Acetyl-CoA + C10:1 fatty acyl-coa, derived from C18:2 + H+ + NADH in the mitochondria. Beta oxidation of fatty acid, encoded by (Eci1 or LOC100773350 or Eci2) and Hadha and Hadhb.
- C10:1 fatty acyl-coa, derived from C18:2 + CoA + FAD + H2O + NAD+ + NADPH -> Acetyl-CoA + FADH2 + NADH + NADP+ + Octanoyl-CoA (n-C8:0CoA) in the mitochondria. Beta oxidation of fatty acid, encoded by (Acadm or Acadl or Acadvl) and Hadha and Hadhb and Decr1 and (Eci1 or LOC100773350 or Eci2).
- L-Carnitine + Linoleic coenzyme A <-> CoA + Linoleyl carnitine in the cytosol. Carnitine O-palmitoyltransferase, encoded by Cpt1c or Cpt1b or Cpt1a.
- Linoleyl carnitine [cytosol] -> Linoleyl carnitine [mitochondria]. Transport into the mitochondria (carnitine), encoded by Slc25a20.
- CoA + Linoleyl carnitine -> L-Carnitine + Linoleic coenzyme A in the mitochondria. Carnitine transferase, encoded by Cpt2.
- CoA + FAD + H2O + Linoleic coenzyme A + NAD+ -> Acetyl-CoA + C16:2 fatty acyl-coa, derived from C18:2 + FADH2 + H+ + NADH in the mitochondria. Beta oxidation of fatty acid, encoded by (Acadm or Acadl or Acadvl or Acad9) and Hadha and Hadhb.
- C16:2 fatty acyl-coa, derived from C18:2 + CoA + FAD + H2O + NAD+ -> Acetyl-CoA + C14:2 fatty acyl-coa, derived from C18:3 + FADH2 + H+ + NADH in the mitochondria. Beta oxidation of fatty acid, encoded by (Acadm or Acadl or Acadvl or Acad9) and Hadha and Hadhb.
- L-Carnitine + Alpha-Linolenoyl-CoA <-> CoA + Alpha-linolenyl carnitine in the cytosol. Carnitine O-palmitoyltransferase, encoded by Cpt1c or Cpt1b or Cpt1a.
- Alpha-linolenyl carnitine [cytosol] -> Alpha-linolenyl carnitine [mitochondria]. Transport into the mitochondria (carnitine), encoded by Slc25a20.
- CoA + Alpha-linolenyl carnitine -> L-Carnitine + Alpha-Linolenoyl-CoA in the mitochondria. Carnitine transferase, encoded by Cpt2.
- CoA + FAD + H2O + Alpha-Linolenoyl-CoA + NAD+ -> Acetyl-CoA + C16:3 fatty acyl-coa, derived from C18:3 + FADH2 + H+ + NADH in the mitochondria. Beta oxidation of fatty acid, encoded by (Acadm or Acadl or Acadvl or Acad9) and Hadha and Hadhb.
- C16:3 fatty acyl-coa, derived from C18:3 + CoA + FAD + H2O + NAD+ -> Acetyl-CoA + C14:3 fatty acyl-coa, derived from C18:3 + FADH2 + H+ + NADH in the mitochondria. Beta oxidation of fatty acid, encoded by (Acadm or Acadl or Acadvl or Acad9) and Hadha and Hadhb.
- L-Carnitine + Gamma-linolenoyl-CoA <-> CoA + Gamma-linolenyl carnitine in the cytosol. Carnitine O-palmitoyltransferase, encoded by Cpt1c or Cpt1b or Cpt1a.
- Gamma-linolenyl carnitine [cytosol] -> Gamma-linolenyl carnitine [mitochondria]. Transport into the mitochondria (carnitine), encoded by Slc25a20.
- CoA + Gamma-linolenyl carnitine -> L-Carnitine + Gamma-linolenoyl-CoA in the mitochondria. Carnitine transferase, encoded by Cpt2.
- L-Carnitine + Nervonyl coenzyme A <-> CoA + Nervonyl carnitine in the cytosol. Carnitine O-palmitoyltransferase, encoded by Cpt1c or Cpt1b or Cpt1a.
- Nervonyl carnitine [cytosol] -> Nervonyl carnitine [mitochondria]. Transport into the mitochondria (carnitine), encoded by Slc25a20.
- CoA + Nervonyl carnitine -> L-Carnitine + Nervonyl coenzyme A in the mitochondria. Carnitine transferase, encoded by Cpt2.
- L-Carnitine + Vaccenyl coenzyme A <-> CoA + 11-octadecenoyl carnitine in the cytosol. Transport of 11-octadecenoyl carnitine into the mitochondrial matrix, encoded by Cpt1c or Cpt1b or Cpt1a.
- 11-octadecenoyl carnitine [cytosol] <-> 11-octadecenoyl carnitine [mitochondria]. Transport of 11-octadecenoyl carnitine into the mitochondrial matrix, encoded by Slc25a20.
- CoA + 11-octadecenoyl carnitine -> L-Carnitine + Vaccenyl coenzyme A in the mitochondria. Transport of 11-octadecenoyl carnitine into the mitochondrial matrix, encoded by Cpt2.
- CoA + FAD + H2O + NAD+ + Vaccenyl coenzyme A -> Acetyl-CoA + C16:1 fatty acyl-coa, derived from C18:1 + FADH2 + H+ + NADH in the mitochondria. Beta oxidation fatty acid, encoded by (Acadm or Acadl or Acadvl or Acad9) and Hadha and Hadhb.
- C16:1 fatty acyl-coa, derived from C18:1 + CoA + FAD + H2O + NAD+ -> Acetyl-CoA + C14:1 fatty acyl-coa, derived from C18:1 + FADH2 + H+ + NADH in the mitochondria. Beta oxidation fatty acid, encoded by (Acadm or Acadl or Acadvl or Acad9) and Hadha and Hadhb.
- C14:1 fatty acyl-coa, derived from C18:1 + CoA + FAD + H2O + NAD+ -> Acetyl-CoA + C12:1 fatty acyl-coa, derived from C18:1 + FADH2 + H+ + NADH in the mitochondria. Beta oxidation fatty acid, encoded by (Acadm or Acadl or Acadvl or Acad9) and Hadha and Hadhb.
- C12:1 fatty acyl-coa, derived from C18:1 + CoA + FAD + H2O + NAD+ -> Acetyl-CoA + C10:1 fatty acyl-coa, derived from C18:1 + FADH2 + H+ + NADH in the mitochondria. Beta oxidation fatty acid, encoded by (Acadm or Acadl or Acadvl) and Hadha and Hadhb.
- C10:1 fatty acyl-coa, derived from C18:1 + CoA + H2O + NAD+ -> Acetyl-CoA + H+ + NADH + Octanoyl-CoA (n-C8:0CoA) in the mitochondria. Beta oxidation fatty acid, encoded by (Eci1 or LOC100773350 or Eci2) and Hadha and Hadhb.
- L-Carnitine + Pentadecanoyl Coenzyme A <-> CoA + Pendtadenoyl carnitine in the cytosol. Carnitine fatty-acyl transferase, encoded by Cpt1c or Cpt1b or Cpt1a.
- Pendtadenoyl carnitine [cytosol] -> Pendtadenoyl carnitine [mitochondria]. Pentadecanoate transport into the mitochondria, encoded by Slc25a20.
- CoA + Pendtadenoyl carnitine -> L-Carnitine + Pentadecanoyl Coenzyme A in the mitochondria. Pentadecanoate transport into the mitochondria, encoded by Cpt2.
- Rtotal2coa c + L-Carnitine <-> Rtotal2crn c + CoA in the cytosol. Carnitine fatty-acyl transferase, encoded by Cpt1c or Cpt1b or Cpt1a.
- Rtotal2crn c [cytosol] -> Rtotal2crn c [mitochondria]. R group transport into the mitochondria, encoded by Slc25a20.
- Rtotal2crn c + CoA -> Rtotal2coa c + L-Carnitine in the mitochondria. R group transport into the mitochondria, encoded by Cpt2.
- Rtotal3coa c + L-Carnitine <-> Rtotal3crn c + CoA in the cytosol. Carnitine fatty-acyl transferase, encoded by Cpt1c or Cpt1b or Cpt1a.
- Rtotal3crn c [cytosol] -> Rtotal3crn c [mitochondria]. R group transport into the mitochondria, encoded by Slc25a20.
- Rtotal3crn c + CoA -> Rtotal3coa c + L-Carnitine in the mitochondria. R group transport into the mitochondria, encoded by Cpt2.
- Rtotalcoa c + L-Carnitine <-> Rtotalcrn c + CoA in the cytosol. Carnitine fatty-acyl transferase, encoded by Cpt1b or Cpt1c or Cpt1a.
- Rtotalcrn c [cytosol] -> Rtotalcrn c [mitochondria]. R group transport into the mitochondria, encoded by Slc25a20.
- Rtotalcrn c + CoA -> Rtotalcoa c + L-Carnitine in the mitochondria. R group transport into the mitochondria, encoded by Cpt2.
- L-Carnitine + Stearidonyl coenzyme A <-> CoA + Stearidonyl carnitine in the cytosol. Carnitine O-palmitoyltransferase, encoded by Cpt1c or Cpt1b or Cpt1a.
- Stearidonyl carnitine [cytosol] -> Stearidonyl carnitine [mitochondria]. Transport into the mitochondria (carnitine), encoded by Slc25a20.
- CoA + Stearidonyl carnitine -> L-Carnitine + Stearidonyl coenzyme A in the mitochondria. Carnitine transferase, encoded by Cpt2.